Increase, Regenerative cell proliferation (hepatocytes)
Key event 787, AOP-Wiki

Level of organisation: Cellular
Cell type: hepatocyte
Component: process cell proliferation (GO:0008283), object hepatocyte (CL:0000182), action increased
Upstream events: Increase, Cytotoxicity (hepatocytes)
Downstream events: Increase, Preneoplastic foci (hepatocytes)

Part of:
- Chronic cytotoxicity leading to hepatocellular adenomas and carcinomas (in mouse and rat) (AOP 118, as key event)